Relations of Homo sapiens DLX2 in Comparative Toxicogenomics Database, through Pathway Commons
Pathway Commons computed the links between genes from records about chemicals. Many just mean that two genes share a chemical or a treatment in the cited papers.

DLX2 has its expression controlled by NOG [PMID 27188386]; TGFB1 [PMID 30165855]; TP53 [PMID 16966095].
DLX2 is affected by 15-acetyldeoxynivalenol [PMID 23792671]; 17beta-estradiol [PMID 19619570, 30165855]; 17beta-hydroxy-5alpha-androstan-3-one [PMID 29581250]; 2,3,7,8-tetrachlorodibenzodioxine [PMID 16704738, 17586704, 19619570, 20106945, 21632981, 22903824 and 2 more]; 3,3',5,5'-tetrabromobisphenol A [PMID 33476716]; 5-aza-2'-deoxycytidine [PMID 21856257]; 8'-apo-beta,psi-caroten-8'-al [PMID 17034753]; Enterolactone [PMID 19167446]; Licochalcone B [PMID 33647349]; N(alpha)-methyl-L-tryptophan [PMID 31054353]; Resveratrol [PMID 23557933]; Silver [PMID 26014281]; Zinc deficiency [PMID 18593933]; aflatoxin B1 [PMID 21641981]; all-trans-retinoic acid [PMID 21934132]; aristolochic acid A [PMID 33212167]; arsenite(3-) [PMID 23974009]; atrazine [PMID 22378314]; benzo[a]pyrene [PMID 20106945, 21632981, 21714911, 27901495]; benzo[a]pyrene diol epoxide I [PMID 20382639]; beta-carotene [PMID 17034753]; bisphenol F [PMID 33476716]; butanal [PMID 26079696]; cadmium atom [PMID 35301059]; caffeine [PMID 35688186].
DLX2 is affected by cisplatin [PMID 19561079]; copper(II) sulfate [PMID 19549813]; coumestrol [PMID 19167446]; crocidolite asbestos [PMID 18687144]; cyclosporin A [PMID 25562108]; cylindrospermopsin [PMID 24921660]; dorsomorphin [PMID 27188386]; formaldehyde [PMID 20655997, 23649840]; methylisothiazolinone [PMID 31629900]; methylmercury chloride [PMID 28001369]; nickel atom [PMID 24768652]; nickel sulfate [PMID 22714537]; paracetamol [PMID 22230336, 33387578]; phenylmercury acetate [PMID 26272509, 27188386]; progesterone [PMID 21795739]; propanal [PMID 26079696]; quercetin [PMID 21632981]; rotenone [PMID 29955902]; silicon dioxide [PMID 22300531, 23806026, 25351596, 25895662]; sodium arsenite [PMID 16966095, 28595984, 34032870]; tert-butyl hydroperoxide [PMID 14729362, 29432895]; titanium dioxide [PMID 34973136]; trichostatin A [PMID 24935251, 26272509, 27188386]; urethane [PMID 28818685]; valproic acid [PMID 19101580, 23179753, 24383497, 25979313, 26272509, 27188386].
DLX2 is affected by vorinostat [PMID 27188386].